Organism: Oleidesulfovibrio alaskensis (strain ATCC BAA-1058 / DSM 17464 / G20) (Desulfovibrio alaskensis)

Sub-pathway: L-leucine from 3-methyl-2-oxobutanoate
Step 2 of 4: 3-isopropylmalate dehydratase large subunit, gene leuC (Dde_3219), UniProt Q30WD3, EC 4.2.1.33
  (2R,3S)-3-isopropylmalate = (2S)-2-isopropylmalate [RHEA:32287]
  Cofactors: [4Fe-4S] cluster
  Function: Catalyzes the isomerization between 2-isopropylmalate and 3-isopropylmalate, via the formation of 2-isopropylmaleate.
  Evidence for the pathway: by sequence model
Step 2 of 4: 3-isopropylmalate dehydratase small subunit, gene leuD (Dde_3220), UniProt Q30WD2, EC 4.2.1.33
  (2R,3S)-3-isopropylmalate = (2S)-2-isopropylmalate [RHEA:32287]
  Function: Catalyzes the isomerization between 2-isopropylmalate and 3-isopropylmalate, via the formation of 2-isopropylmaleate.
  Evidence for the pathway: by sequence model
Step 3 of 4: 3-isopropylmalate dehydrogenase, gene leuB (Dde_3222), UniProt Q30WD0, EC 1.1.1.85
  (2R,3S)-3-isopropylmalate + NAD(+) = 4-methyl-2-oxopentanoate + CO2 + NADH [RHEA:32271]
  Cofactors: Mg(2+), Mn(2+)
  Location: Cytoplasm
  Evidence for the pathway: by sequence model

Pathway: L-leucine biosynthesis (amino-acid biosynthesis) in Oleidesulfovibrio alaskensis (strain ATCC BAA-1058 / DSM 17464 / G20) (Desulfovibrio alaskensis).
